Reaction: Tetrahydrofolyl-[Glu](4) (MNXM1099941) + 2-dehydropantoate (MNXM959) = 5,10-Methylenetetrahydrofolyl-[Glu](4) (MNXM1099942) + 3-methyl-2-oxobutanoate (MNXM732866) + H2O (WATER)
Not balanced or not checked.
Compounds:
- Tetrahydrofolyl-[Glu](4) (MNXM1099941; sabiorkM:30508)
- 2-dehydropantoate (MNXM959; chebi:11561), C6H9O4, charge -1, SMILES CC(C)(CO)C(=O)C(=O)[O-]
- 5,10-Methylenetetrahydrofolyl-[Glu](4) (MNXM1099942; sabiorkM:30509)
- 3-methyl-2-oxobutanoate (MNXM732866; chebi:11851), C5H7O3, charge -1, SMILES CC(C)C(=O)C(=O)[O-]
- H2O (WATER; mnx:WATER), H2O, charge 0, SMILES [H]O[H]

The same reaction in each source database:
- SABIO-RK: 2-Dehydropantoate + Tetrahydrofolyl-[Glu](4) = H2O + alpha-Ketovaline + 5,10-Methylenetetrahydrofolyl-[Glu](4)

Names: 3-methyl-2-oxobutanoate hydroxymethyltransferase
EC numbers: 2.1.2.11 (3-methyl-2-oxobutanoate hydroxymethyltransferase)
Source identifiers: SABIO-RK 14649
MetaNetX MNXR172485
